Organism: Bos taurus
Type: enzyme
General function: Involved in neurotransmitter:sodium symporter activity
Specific function: Terminates the action of glycine by its high affinity sodium-dependent reuptake into presynaptic terminals. May play a role in regulation of glycine levels in NMDA receptor-mediated neurotransmission (By similarity).

## Associated metabolites
Glycine; N-Methyl-D-aspartic acid

Protein: Sodium- and chloride-dependent glycine transporter 1 (gene SLC6A9, UniProt Q28039, BMDBP02107)